APELA
Organism: Homo sapiens
Protein name: Apelin receptor early endogenous ligand

Receptors in cell-cell communication lists:
APLNR (Apelin receptor): listed by CellChatDB (via LIANA), CellChatDB v2, CellPhoneDB (via LIANA), CellPhoneDB v5, CellTalkDB, Cellinker (via LIANA), ConnectomeDB2025, Guide to Pharmacology (via LIANA), ICELLNET v2, LIANA consensus, NicheNet v2, OmniPath ligrecextra, connectomeDB2020; APJ signalling; secreted signaling; Signaling by Apelin; ligand-receptor; GPCR; secreted ligand; stimulation; PMID 25995451, 24316148, 28137936, 28663440, 25639753, 26611206, 35817871, 29357134, 29079036